IL20RA+IL20RB+IL2RG
Organism: Homo sapiens

Ligands in cell-cell communication lists:
1. IL2 (Interleukin-2): listed by CellChatDB (via LIANA), LIANA consensus